MNXR137731: Poly(beta-d-mannuronate) lyase precursor

Reaction: 2 GDP (MNXM1103285) + Alginate (MNXM90943) = 2 GDP-alpha-D-mannuronate (MNXM732694)
Not balanced or not checked.
Compounds:
- GDP (MNXM1103285; chebi:58189), C10H12N5O11P2, charge -3, SMILES NC1=NC2=C(N=CN2[C@@H]2O[C@H](COP(=O)([O-])OP(=O)([O-])[O-])[C@@H](O)[C@H]2O)C(=O)N1
- Alginate (MNXM90943; seedM:cpd11949)
- GDP-alpha-D-mannuronate (MNXM732694; chebi:84886), C16H20N5O17P2, charge -3, SMILES NC1=NC2=C(N=CN2[C@@H]2O[C@H](COP(=O)([O-])OP(=O)([O-])O[C@H]3O[C@H](C(=O)[O-])[C@@H](O)[C@H](O)[C@@H]3O)[C@@H](O)[C@H]2O)C(=O)N1

The same reaction in each source database:
- ModelSEED rxn13805 (Poly(beta-d-mannuronate) lyase precursor; ALGLi): 2 GDP-D-mannuronate = 2 GDP + Alginate
